Type: protein
Organism: Homo sapiens

Targets:
1. [this protein] up-regulates the quantity of AMP (small molecule) by chemical modification. PMID 40953271
2. [this protein] up-regulates the quantity of butyryl-CoA(4-) (small molecule) by chemical modification. PMID 40953271
3. [this protein] down-regulates the quantity of ATP(4-) (small molecule) by chemical modification. PMID 40953271
4. [this protein] down-regulates the quantity of butyrate (small molecule) by chemical modification. PMID 40953271

Regulator: ACSM3
Identifier: Q53FZ2
Protein name: Acyl-coenzyme A synthetase ACSM3, mitochondrial